PRC1: innate immunity interactions
Curated in InnateDB. Organism: Homo sapiens.

PRC1 interacts with TRIM37 (physical association). pull down, T cell, embryonic kidney cell line, PMID 16189514; affinity chromatography technology, PMID 16189514